Target: MRPS18A
Organism: Homo sapiens
Identifier: Q9NVS2
Protein name: Large ribosomal subunit protein mL66

Regulation collected from pathway and interaction resources:
1. Binding partners, no direction known: APP [HINT, InnateDB; PMID 21244100, 21832049]

Intercellular roles and location: intracellular